Reaction: FAD + trans-4-Hydroxy-L-proline <-> FADH2 + L-1-Pyrroline-3-hydroxy-5-carboxylate (SABIO-RK)
Pathways: Arginine and proline metabolism; Metabolic pathways
KEGG Reaction: R03295